Relations of Homo sapiens CPSF3 in Comparative Toxicogenomics Database, through Pathway Commons
This database curates links between chemicals and genes. Its gene-to-gene pairs are inferred by rule, often only because both genes are linked to the same chemical, so the cited papers may not show a direct effect.

CPSF3 has its state changed by AQP7 [PMID 11972053, 32406909]; AQP9 [PMID 11972053, 19341753, 32406909]; AS3MT [PMID 28537708, 32406909]; CTSL [PMID 23968587, 32406909]; GSTO1 [PMID 16930657, 32406909]; OGA; PNP [PMID 12928150, 19248796, 32406909]; SLCO1B1 [PMID 16479312, 32406909].
CPSF3 is affected by (-)-epigallocatechin 3-gallate [PMID 22079256]; 2,4,6-tribromophenol [PMID 31675489]; 2,4-dibromophenyl 2,4,6-tribromophenyl ether [PMID 31675489]; 3,3',5,5'-tetrabromobisphenol A [PMID 31675489]; Copper [PMID 20971185]; Cuprizon [PMID 34122009]; FR900359 [PMID 37730182]; aflatoxin B1 [PMID 27153756, 30157460]; all-trans-retinoic acid [PMID 33167477]; aristolochic acid A [PMID 33212167]; arsenite(3-) [PMID 32406909]; atrazine [PMID 22378314]; benzatropine [PMID 34122009]; benzo[a]pyrene [PMID 30157460]; bisphenol A [PMID 33670352, 37567409]; cadmium atom [PMID 35301059]; caffeine [PMID 35688186]; copper(II) sulfate [PMID 19549813]; coumestrol [PMID 19167446]; decabromodiphenyl ether [PMID 31675489]; enzyme inhibitor [PMID 23301498]; ivermectin [PMID 32959892]; nickel atom [PMID 23195993]; ozone [PMID 35430440]; paracetamol [PMID 21420995].
CPSF3 is affected by potassium chromate [PMID 22079256].
CPSF3 is in a complex with G3BP1.